Relations of Homo sapiens GGT5 in Comparative Toxicogenomics Database, through Pathway Commons
Gene-to-gene relations here were derived automatically, often by joining two papers through a shared chemical. They need not mean that one gene acts on the other.

GGT5 controls consumption of leukotriene C4 [PMID 6122208, 21447318].
GGT5 has its expression controlled by PPARA [PMID 19710929]; TGFB1 [PMID 30165855].
GGT5 is affected by 17beta-estradiol [PMID 30165855]; Aflatoxin B2 alpha [PMID 30157460]; N(alpha)-methyl-L-tryptophan [PMID 31054353]; acrolein [PMID 32699268, 32845096]; aflatoxin B1 [PMID 20106945, 30157460]; all-trans-retinoic acid [PMID 33167477]; alpha-pinene [PMID 32699268]; beclomethasone [PMID 11447392]; benzo[a]pyrene [PMID 20106945, 32234424, 34015484]; benzo[e]pyrene [PMID 30157460]; cobalt dichloride [PMID 19320972]; cyclosporin A [PMID 25562108]; doxorubicin [PMID 29803840]; fluticasone [PMID 11447392]; gold molecular entity [PMID 34973136]; maleic acid [PMID 28392987]; methapyrilene [PMID 30157460]; ozone [PMID 32699268, 32845096]; pirinixic acid [PMID 19710929]; progesterone [PMID 21540246]; triclosan [PMID 30510588]; tris(2-butoxyethyl) phosphate [PMID 29024780]; troglitazone [PMID 25572481]; valproic acid [PMID 29154799]; volatile organic compound [PMID 32699268].